3-Sulfinylpyruvate + H2O <=> Sulfite + Pyruvate
KEGG reaction R04861

Equation:
3-Sulfinylpyruvate + H2O <=> Sulfite + Pyruvate

Compounds:
- H2O (C00001, H2O)
- Pyruvate (C00022, C3H4O3)
- Sulfite (C00094, H2SO3)
- 3-Sulfinylpyruvate (C05527, C3H4O5S)

Substrate-product pairs:
- Pyruvate / 3-Sulfinylpyruvate (RC01225)

Pathways:
- Cysteine and methionine metabolism (map00270)
- Metabolic pathways (map01100)

Comment:
- non-enzymatic
